Organism: Macaca fascicularis (Crab-eating macaque) (Cynomolgus monkey)

Member: Cholesterol side-chain cleavage enzyme, mitochondrial, gene CYP11A1, UniProt Q2XV99, EC 1.14.15.6
  6 reduced [adrenodoxin] + cholesterol + 3 O2 + 6 H(+) => 4-methylpentanal + pregnenolone + 6 oxidized [adrenodoxin] + 4 H2O [RHEA:35739]
  2 reduced [adrenodoxin] + cholesterol + O2 + 2 H(+) => (22R)-hydroxycholesterol + 2 oxidized [adrenodoxin] + H2O [RHEA:34335]
  (22R)-hydroxycholesterol + 2 reduced [adrenodoxin] + O2 + 2 H(+) => (20R,22R)-20,22-dihydroxycholesterol + 2 oxidized [adrenodoxin] + H2O [RHEA:34339]
  (20R,22R)-20,22-dihydroxycholesterol + 2 reduced [adrenodoxin] + O2 + 2 H(+) => 4-methylpentanal + pregnenolone + 2 oxidized [adrenodoxin] + 2 H2O [RHEA:34343]
  Cofactors: heme
  Location: Mitochondrion inner membrane; Peripheral membrane protein
  Function: A cytochrome P450 monooxygenase that catalyzes the side-chain hydroxylation and cleavage of cholesterol to pregnenolone, the precursor of most steroid hormones. Catalyzes three sequential oxidation reactions of cholesterol, namely the hydroxylation at C22 followed with the hydroxylation at C20 to yield 20R,22R-hydroxycholesterol that is further cleaved between C20 and C22 to yield the C21-steroid pregnenolone and 4-methylpentanal. Mechanistically, uses molecular oxygen inserting one oxygen atom into a substrate and reducing the second into a water molecule. Two electrons are provided by NADPH via a two-protein mitochondrial transfer system comprising flavoprotein FDXR (adrenodoxin/ferredoxin reductase) and nonheme iron-sulfur protein FDX1 or FDX2 (adrenodoxin/ferredoxin).
  Evidence for the pathway: by similarity
Member: Cytochrome P450 1A2, gene CYP1A2, UniProt O77809, EC 1.14.14.1, 4.2.1.152
  an organic molecule + reduced [NADPH--hemoprotein reductase] + O2 => an alcohol + oxidized [NADPH--hemoprotein reductase] + H2O + H(+) [RHEA:17149]
  17beta-estradiol + reduced [NADPH--hemoprotein reductase] + O2 => 2-hydroxy-17beta-estradiol + oxidized [NADPH--hemoprotein reductase] + H2O + H(+) [RHEA:47212]
  17beta-estradiol + reduced [NADPH--hemoprotein reductase] + O2 => 4-hydroxy-17beta-estradiol + oxidized [NADPH--hemoprotein reductase] + H2O + H(+) [RHEA:47280]
  estrone + reduced [NADPH--hemoprotein reductase] + O2 => 2-hydroxyestrone + oxidized [NADPH--hemoprotein reductase] + H2O + H(+) [RHEA:47208]
  estrone + reduced [NADPH--hemoprotein reductase] + O2 => 4-hydroxyestrone + oxidized [NADPH--hemoprotein reductase] + H2O + H(+) [RHEA:47292]
  cholesterol + reduced [NADPH--hemoprotein reductase] + O2 => 25-hydroxycholesterol + oxidized [NADPH--hemoprotein reductase] + H2O + H(+) [RHEA:50256]
  all-trans-retinol + reduced [NADPH--hemoprotein reductase] + O2 => all-trans-retinal + oxidized [NADPH--hemoprotein reductase] + 2 H2O + H(+) [RHEA:42092]
  all-trans-retinal + reduced [NADPH--hemoprotein reductase] + O2 => all-trans-retinoate + oxidized [NADPH--hemoprotein reductase] + H2O + 2 H(+) [RHEA:42088]
  (5Z,8Z,11Z,14Z)-eicosatetraenoate + reduced [NADPH--hemoprotein reductase] + O2 => (14R,15S)-epoxy-(5Z,8Z,11Z)-eicosatrienoate + oxidized [NADPH--hemoprotein reductase] + H2O + H(+) [RHEA:49860]
  (5Z,8Z,11Z,14Z)-eicosatetraenoate + reduced [NADPH--hemoprotein reductase] + O2 => (14S,15R)-epoxy-(5Z,8Z,11Z)-eicosatrienoate + oxidized [NADPH--hemoprotein reductase] + H2O + H(+) [RHEA:49856]
  (5Z,8Z,11Z,14Z,17Z)-eicosapentaenoate + reduced [NADPH--hemoprotein reductase] + O2 => (17R,18S)-epoxy-(5Z,8Z,11Z,14Z)-eicosatetraenoate + oxidized [NADPH--hemoprotein reductase] + H2O + H(+) [RHEA:39779]
  (4Z,7Z,10Z,13Z,16Z,19Z)-docosahexaenoate + reduced [NADPH--hemoprotein reductase] + O2 => (19R,20S)-epoxy-(4Z,7Z,10Z,13Z,16Z)-docosapentaenoate + oxidized [NADPH--hemoprotein reductase] + H2O + H(+) [RHEA:52120]
  (5S)-hydroperoxy-(6E,8Z,11Z,14Z)-eicosatetraenoate => 5-oxo-(6E,8Z,11Z,14Z)-eicosatetraenoate + H2O [RHEA:48632]
  (12S)-hydroperoxy-(5Z,8Z,10E,14Z)-eicosatetraenoate => 12-oxo-(5Z,8Z,10E,14Z)-eicosatetraenoate + H2O [RHEA:37947]
  (15S)-hydroperoxy-(5Z,8Z,11Z,13E)-eicosatetraenoate => 15-oxo-(5Z,8Z,11Z,13E)-eicosatetraenoate + H2O [RHEA:48636]
  (13S)-hydroperoxy-(9Z,11E)-octadecadienoate => 13-oxo-(9Z,11E)-octadecadienoate + H2O [RHEA:48716]
  (5Z,8Z,11Z,14Z)-eicosatetraenoate + reduced [NADPH--hemoprotein reductase] + O2 => 13-hydroxy-(5Z,8Z,11Z,14Z)-eicosatetraenoate + oxidized [NADPH--hemoprotein reductase] + H2O + H(+) [RHEA:52292]
  (5Z,8Z,11Z,14Z)-eicosatetraenoate + reduced [NADPH--hemoprotein reductase] + O2 => 19-hydroxy-(5Z,8Z,11Z,14Z)-eicosatetraenoate + oxidized [NADPH--hemoprotein reductase] + H2O + H(+) [RHEA:39759]
  (9Z,12Z)-octadecadienoate + reduced [NADPH--hemoprotein reductase] + O2 => 11-hydroxy-(9Z,12Z)-octadecadienoate + oxidized [NADPH--hemoprotein reductase] + H2O + H(+) [RHEA:52284]
  Cofactors: heme
  Location: Endoplasmic reticulum membrane; Peripheral membrane protein. Microsome membrane; Peripheral membrane protein
  Function: A cytochrome P450 monooxygenase involved in the metabolism of various endogenous substrates, including fatty acids, steroid hormones and vitamins. Mechanistically, uses molecular oxygen inserting one oxygen atom into a substrate, and reducing the second into a water molecule, with two electrons provided by NADPH via cytochrome P450 reductase (NADPH--hemoprotein reductase). Catalyzes the hydroxylation of carbon-hydrogen bonds. Exhibits high catalytic activity for the formation of hydroxyestrogens from estrone (E1) and 17beta-estradiol (E2), namely 2-hydroxy E1 and E2. Metabolizes cholesterol toward 25-hydroxycholesterol, a physiological regulator of cellular cholesterol homeostasis. May act as a major enzyme for all-trans retinoic acid biosynthesis in the liver. Catalyzes two successive oxidative transformation of all-trans retinol to all-trans retinal and then to the active form all-trans retinoic acid. Primarily catalyzes stereoselective epoxidation of the last double bond of polyunsaturated fatty acids (PUFA), displaying a strong preference for the (R,S) stereoisomer. Catalyzes bisallylic hydroxylation and omega-1 hydroxylation of PUFA. May also participate in eicosanoids metabolism by converting hydroperoxide species into oxo metabolites (lipoxygenase-like reaction, NADPH-independent). Plays a role in the oxidative metabolism of xenobiotics. Catalyzes the N-hydroxylation of heterocyclic amines and the O-deethylation of phenacetin. Metabolizes caffeine via N3-demethylation.
  Evidence for the pathway: by similarity

Pathway: cholesterol metabolism (steroid metabolism) in Macaca fascicularis (Crab-eating macaque) (Cynomolgus monkey).
